Automatic matches of the figure's words to Homo sapiens gene names (unchecked): CDH1, CTNNB1, ZEB1

Caption: Graphical model displaying the mechanisms of ARHGEF11 in regulating cell cycle and EMT via activating β-catenin. Upregulation of ARHGEF11 promotes β-catenin nuclear translocation from cell membrane. β-catenin activates cyclinD1 transcription, which then leads to cell cycle progression. At the same time, β-catenin enhances ZEB1 transcription, which can inhibit E-cadherin expression, thereby inducing EMT.
Paper: ARHGEF11 promotes proliferation and epithelial-mesenchymal transition of hepatocellular carcinoma through activation of β-catenin pathway. Jinpeng Du, et al. Aging (Albany NY). 2020 Oct 31;12(20):20235-20253. PMC7655160, F8
Pathway figure: Graphical model displaying the mechanisms of ARHGEF11 in regulating cell cycle and EMT via activating Beta-catenin
